MNXR170368: RXN-12421.c

Reaction: L-isoleucine-(+)-12-hydroxy-7-isojasmonate + NADP(+) + H2O = H(+) + O2 + NADPH + L-isoleucine-(+)-7-isojasmonate
Mass and charge balanced.
Compounds:
- L-isoleucine-(+)-12-hydroxy-7-isojasmonate (MNXM13561; chebi:136181), C18H28NO5, charge -1, SMILES CC[C@H](C)[C@H](NC(=O)C[C@H]1CCC(=O)[C@H]1C/C=C\CCO)C(=O)[O-]
- NADP(+) (MNXM5; chebi:58349), C21H25N7O17P3, charge -3, SMILES NC(=O)C1=CC=C[N+]([C@@H]2O[C@H](COP(=O)([O-])OP(=O)([O-])OC[C@H]3O[C@@H](N4C=NC5=C4N=CN=C5N)[C@H](OP(=O)([O-])[O-])[C@@H]3O)[C@@H](O)[C@H]2O)=C1
- H2O (WATER; mnx:WATER), H2O, charge 0, SMILES [H]O[H]
- H(+) (MNXM1; mnx:PROTON), H, charge 1, SMILES [H+]
- O2 (MNXM735438; chebi:15379), O2, charge 0, SMILES O=O
- NADPH (MNXM738702; chebi:57783), C21H26N7O17P3, charge -4, SMILES NC(=O)C1=CN([C@@H]2O[C@H](COP(=O)([O-])OP(=O)([O-])OC[C@H]3O[C@@H](N4C=NC5=C4N=CN=C5N)[C@H](OP(=O)([O-])[O-])[C@@H]3O)[C@@H](O)[C@H]2O)C=CC1
- L-isoleucine-(+)-7-isojasmonate (MNXM9351; chebi:136180), C18H28NO4, charge -1, SMILES CC/C=C\C[C@@H]1C(=O)CC[C@@H]1CC(=O)N[C@H](C(=O)[O-])[C@@H](C)CC
EC numbers: 1.14.13.-

The same reaction in each source database:
- Rhea 54808: L-isoleucine-(+)-7-isojasmonate + NADPH + O2 + H(+) = L-isoleucine-(+)-12-hydroxy-7-isojasmonate + NADP(+) + H2O
- ModelSEED rxn22887 (RXN-12421.c): NADPH + O2 + H+ + (+)-7-iso-JA-L-Ile = H2O + NADP + (3R, 7S)-12-OH-JA-Ile
